Acetaminophen
Oryctolagus cuniculus, Comparative Toxicogenomics Database, MeSH D000082

Acetaminophen results in increased expression of protein:
- NOS2 (PMID 19039654)
